Pathway figure: Pathway analyses for mutant D9 and wild-type D
Paper: RNA-Seq transcriptomic analysis with Bag2D software identifies key pathways enhancing lipid yield in a high lipid-producing mutant of the non-model green alga Dunaliella tertiolecta. Lina Yao, et al. Biotechnol Biofuels. 2015;8:191. PMC4660794, F5

Caption: Pathway analyses for mutant D9 and wild-type D. tertiolecta. Inositol phosphate metabolism, ascorbate acid synthesis, citrate cycle, pyruvate metabolism, and fatty acid biosynthesis pathways in D. tertiolecta constructed based on the information from C. reinhardtii and the transcript abundance of enzymes in D. tertiolecta. Key components are represented in black rectangle boxes. The green color indicates that the respective gene is down-regulated, and red color indicates up-regulation. The corresponding pathways are also represented in the yellow filled circles
